Reaction: H(+) (MNXM1) + O2 (MNXM735438) + NADPH (MNXM738702) + (E)-coniferaldehyde (MNXM858) = 5-Hydroxyconiferaldehyde (MNXM3506) + NADP(+) (MNXM5) + H2O (WATER)
Mass and charge balanced.
Compounds:
- H(+) (MNXM1; mnx:PROTON), H, charge 1, SMILES [H+]
- O2 (MNXM735438; chebi:15379), O2, charge 0, SMILES O=O
- NADPH (MNXM738702; chebi:57783), C21H26N7O17P3, charge -4, SMILES NC(=O)C1=CN([C@@H]2O[C@H](COP(=O)([O-])OP(=O)([O-])OC[C@H]3O[C@@H](N4C=NC5=C4N=CN=C5N)[C@H](OP(=O)([O-])[O-])[C@@H]3O)[C@@H](O)[C@H]2O)C=CC1
- (E)-coniferaldehyde (MNXM858; chebi:16547), C10H10O3, charge 0, SMILES COC1=CC(/C=C/C=O)=CC=C1O
- 5-Hydroxyconiferaldehyde (MNXM3506; chebi:31134), C10H10O4, charge 0, SMILES COC1=CC(/C=C/C=O)=CC(O)=C1O
- NADP(+) (MNXM5; chebi:58349), C21H25N7O17P3, charge -3, SMILES NC(=O)C1=CC=C[N+]([C@@H]2O[C@H](COP(=O)([O-])OP(=O)([O-])OC[C@H]3O[C@@H](N4C=NC5=C4N=CN=C5N)[C@H](OP(=O)([O-])[O-])[C@@H]3O)[C@@H](O)[C@H]2O)=C1
- H2O (WATER; mnx:WATER), H2O, charge 0, SMILES [H]O[H]

The same reaction in each source database:
- KEGG: Coniferyl aldehyde + NADPH + H+ + Oxygen <=> 5-Hydroxyconiferaldehyde + NADP+ + H2O
- ModelSEED: NADPH + O2 + H+ + Ferulaldehyde = H2O + NADP + 5-Hydroxyconiferaldehyde

Names: R06572; RXN-1142.v; RXN-1142; rxn1075_r
EC numbers: 1.14.13.-
Source identifiers: KEGG R06572, ModelSEED rxn04426, ModelSEED rxn21808, ModelSEED rxn32872
MetaNetX MNXR149632
